Pathway figure: Integrated Metabolomics and Transcriptomics Analyses Reveal the Metabolic Differences and Molecular Basis of Nutritional Quality in Landraces and Cultivated Rice
Paper: Integrated Metabolomics and Transcriptomics Analyses Reveal the Metabolic Differences and Molecular Basis of Nutritional Quality in Landraces and Cultivated Rice. Zhonghui Zhang, et al. Metabolites. 2022 May;12(5):384. PMC9142891, F6

Caption: Integrated transcriptomic and metabolomic data to exhibit the anthocyanin synthesis pathway in the germination seeds of cultivar rice and landrace. A heatmap represents the folds of the expression levels of the corresponding structural genes in the seeds of landraces and cultivated rice, and from red to green in the heatmap indicates the expression levels of structural genes ranging from low to high. Genes in anthocyanin synthesis are shown as follows: PAL, phenylalanine ammonia lyase; C4H, cinnamate 4-hydroxylase; 4CL, 4-coumarate CoA ligase; CHS, chalcone synthase; CHI, chalcone isomerase; F3H, flavanone 3-hydroxylase; F3′H, flavonoid 3′-hydroxylase; F3′5′H, flavonoid 3′,5′-hydroxylase; DFR, dihydroflavonol reductase; ANS, anthocyanidin synthase; flavonoid 3-O-glucosyltransferase; 3GT, flavonoid 3-O-glucosyltransfers; GT1, glucosyltransferase 1; GT4, glucosyltransferase 4.
